Cladribine
organism not stated, Comparative Toxicogenomics Database, MeSH D017338

Cladribine results in increased activity of protein:
- CASP3 (PMID 9689121)

Effects on cell and tissue processes:
- Cladribine results in increased apoptotic process, in B-Lymphocytes (PMID 7977303)
- Cladribine results in increased apoptotic process, in Lymphocytes (PMID 9689121)
